D-mannose 6-phosphate 1,6-phosphomutase
KEGG reaction R01818

[Equation]
D-Mannose 6-phosphate <=> D-Mannose 1-phosphate

[Compounds]
* D-Mannose 6-phosphate (C00275, C6H13O9P)
* D-Mannose 1-phosphate (C00636, C6H13O9P)

[Substrate-product pairs]
* D-Mannose 6-phosphate / D-Mannose 1-phosphate (RC00408)

[Pathways]
* Fructose and mannose metabolism (map00051)
* Amino sugar and nucleotide sugar metabolism (map00520)
* Metabolic pathways (map01100)
* Biosynthesis of secondary metabolites (map01110)
* Biosynthesis of cofactors (map01240)
* Biosynthesis of nucleotide sugars (map01250)

[Modules]
* Ascorbate biosynthesis, plants, fructose-6P => ascorbate (M00114)
* GDP-Man biosynthesis, Fru-6P => GDP-Man (M01000)
* GDP-D-Rha4N biosynthesis, Fru-6P => GDP-D-Rha4N (M01006)
* GDP-Man biosynthesis, Man => GDP-Man (M01015)

[Enzymes]
* phosphomannomutase (EC 5.4.2.8)

[Orthologs]
* phosphomannomutase (manB, K01840): human PMM1, PMM2; E. coli cpsG
* phosphomannomutase / phosphoglucomutase (pmm-pgm, K15778)
* mannose-1-phosphate guanylyltransferase / phosphomannomutase (K16881)
* phosphomannomutase (PMM, K17497): human PMM1, PMM2; budding yeast SEC53; Arabidopsis PMM

[Comment]
* intermediate (see)

[Cross-references]
* RHEA: 11143
